Simplified overview of the TCR and CD28 signaling pathways in T cells
The Role of GSK-3 in Cancer Immunotherapy: GSK-3 Inhibitors as a New Frontier in Cancer Treatment. Giuseppa Augello, et al. Cells. 2020 Jun;9(6):1427. PMC7348946, F2

A simplified overview of the TCR and CD28 signaling pathways in T cells. CTLA-4 competes with CD28 for ligand binding, switching off immune response activation. Upon binding to its specific ligands, the homodimerization of CTLA-4 induces SHP2 dependent dephosphorylation of specific TCR proximal proteins, such as CD3, suppressing the activation of immune response. CTLA-4 binding induces association with PP2A, resulting in CTLA-4-dependent AKT signaling pathway inhibition. CTLA-4 binding may also induce association with phosphatase SHP2, which dephosphorylates CD28, thus preventing recruitment of PI3K, activation of AKT, and inhibition of GSK-3β, leading to a reduction in T cell activation.

Automatic matches of the figure's words to Homo sapiens gene names (unchecked): CD86, CD80, CD4, CD28, LCK
